NME protein-histidine kinase functions
NME/NM23/NDPK and Histidine Phosphorylation. Kevin Adam, et al. Int J Mol Sci. 2020 Aug;21(16):5848. PMC7461546, F5

NME protein-histidine kinase functions. 1. NME regulates G-protein activation through histidine phosphorylation of the G-protein beta subunit 1 (H266). 2. NME modulates ion channel regulation via histidine phosphorylation of the potassium channel KCa3.1 (H358) and the calcium channel TRPV5 (H711). 3. NME also plays a role in cell metabolism by phosphorylating ACLY (H760) to promote fatty acid biosynthesis, SUCLG1 (H299) for succinyl CoA production and ALDOC an important enzyme in glycolysis. 4. NME inhibits the activation of the ERK/MAPK pathway by the phosphorylation of KSR (S392). 5. NME protein kinase has been implicated in EGFR activation and endocytosis. 6. pNME1/2 levels might play a role in activation of the AKT pathway. 7. NME phosphorylation inhibits cell migration and invasion in cancer cell lines. Histidine phosphatases (green), such as PHPT1, dephosphorylate some of the substrates of NME, and the PGAM5 (H105) histidine phosphatase dephosphorylates NME2 itself. No direct substrates have been confirmed for LHPP, another histidine phosphatase, even though ACLY has been suggested as a candidate. This image was created with Biorender.com.

Candidate Homo sapiens genes, from OCR of the figure and alias matching: NME1, TRPV5, PHPT1, EGFR, NME2, SUCLG1, ALDOC, ACLY, LHPP, KSR1
